Curated chemical-gene interactions, Comparative Toxicogenomics Database
Organism: Mus musculus

Interactions in context:
- the compound binds to and results in increased activity of OR5D18 protein (PMID 21142015)

Compound: 4-isopropylphenol (MeSH C028690)
